Pathway figure: Two is better than one; toward a rational design of combinatorial therapy
Paper: Two is better than one; toward a rational design of combinatorial therapy. Sheng-hong Chen, et al. Curr Opin Struct Biol. ;41:145-150. PMC5469547, F2
Automatic matches of the figure's words to Homo sapiens gene names (unchecked): RAF1, ARAF, BRAF, MAPK3, MAPK1

Caption: Administration of the BRAFV600E inhibitor leads to three phases of ERK activity. The corresponding states of the underlying molecular mechanism for each phase are shown. The dominating interactions at each phase are marked by bold arrows. High activity levels of signaling molecules are shown in bold colored circles, while low activity levels are marked by faint circles.
